Ruthenium Red
organism not stated, Comparative Toxicogenomics Database, MeSH D012430

Ruthenium Red results in decreased activity of protein:
- RYR1 (PMID 15326217)
- TRPV1 (PMID 19206161)
- TRPV4 (PMID 19075100)

Interactions in context:
- Ruthenium Red inhibits the reaction [IL1B protein results in increased expression of TRPV4 mRNA] (PMID 18310904)
- Ruthenium Red inhibits the reaction [IL1B protein results in increased expression of TRPV4 protein] (PMID 18310904)
- Ruthenium Red binds to and results in decreased activity of TRPA1 protein (PMID 19507004, 27667315)
- Ruthenium Red binds to and results in decreased activity of TRPV1 protein (PMID 16636964, 18543354)
- Ruthenium Red inhibits the reaction [Eugenol results in increased activity of TRPV1 protein] (PMID 14514756)
